# Chitinase family protein V1 (UniProt Q1M0P4, HMDBP10667)

Organism: Homo sapiens
Type: enzyme
Location: Cytoplasmic
General function: Involved in chitin binding
Domains: CBM_14 (PF01607), Glyco_hydro_18 (PF00704)

## Associated metabolites
Chitin

## Gene Ontology
Component: extracellular region
Function: cation binding; chitin binding; chitinase activity; pattern binding; polysaccharide binding; hydrolase activity, acting on glycosyl bonds; hydrolase activity, hydrolyzing o-glycosyl compounds; ion binding; binding; catalytic activity; hydrolase activity
Process: polysaccharide metabolic process; aminoglycan metabolic process; polysaccharide catabolic process; aminoglycan catabolic process; chitin catabolic process; chitin metabolic process; carbohydrate metabolic process; primary metabolic process; metabolic process